Flavonoids
Homo sapiens, Comparative Toxicogenomics Database, MeSH D005419

Flavonoids results in decreased expression of mRNA:
- ABCC1, ARHGAP4, BCR, BRCC3, CD79A, CEBPG, FLT3LG, FTH1, GSTP1, HSPD1, IRF4, MAP2K1, NPM1, PARP1, RAC1, RPL6, STAT1, TCF3, TCF7, TK1, TOP1, TOP2A, XCL1, XRCC1 (PMID 15465739)
- ACHE, ALDH2, AMD1, ARG1, MAOA, PLA2G10, PLA2G1B (PMID 37167442)
- BCL2, BCL2L1, MMP9 (PMID 24036141)
- IGF1 (PMID 15922007)

Flavonoids results in increased expression of mRNA:
- BSG, CD81, CSF2RB, ETS1, GRN, HCFC1, HOXD3, ICAM1, IL10, IL2RA, IL4, IRAK1, IRF2, ITGA2B, ITGAL, MIF, MLF2, NUP214, PBX2, POU3F2, PRRC2A, SELL, SLC20A1, STAT6, TCF7, TNK2, XCR1, ZNF593 (PMID 15465739)
- CYP1A1, UGT1A1 (PMID 15104253)
- FDFT1, SQLE (PMID 37167442)

Flavonoids results in decreased expression of protein:
- ABCC1, STAT1, TOP1 (PMID 15465739)
- BCL2L1, MMP9 (PMID 24036141)
- BCL2 (PMID 23063593)
- IGF1 (PMID 15922007)

Flavonoids results in increased expression of protein:
- BAX, PPARGC1A (PMID 23063593)
- CYP1A1, UGT1A1 (PMID 15104253)

Flavonoids results in increased activity of protein:
- CASP3 (PMID 23063593)
- CASP9 (PMID 24036141)
- NOS2 (PMID 28811126)
- TP53 (PMID 12082016)

Flavonoids results in decreased activity of protein:
- CA1, CA2 (PMID 28445001)
- ABCC1 (PMID 15916776)

Flavonoids analog results in decreased activity of protein:
- ABCC1 (PMID 15670588)
- CYP19A1 (PMID 15319488)

Flavonoids results in increased cleavage of protein:
- CASP3 (PMID 28811126)
- PARP1 (PMID 23063593)

Flavonoids affects the localization of protein:
- CYCS (PMID 23063593)

Flavonoids analog binds to protein:
- ESR1 (PMID 16892383)

Interactions in context:
- Flavonoids inhibits the reaction [AGT protein results in decreased expression of BCL2 mRNA] (PMID 23994555)
- Flavonoids inhibits the reaction [AGT protein results in decreased expression of BCL2 protein] (PMID 23994555)
- Flavonoids inhibits the reaction [AGT protein results in increased abundance of Reactive Oxygen Species] (PMID 23994555)
- Flavonoids inhibits the reaction [AGT protein results in increased expression of AGTRAP protein] (PMID 23994555)
- Flavonoids inhibits the reaction [AGT protein results in increased expression of BAX mRNA] (PMID 23994555)
- Flavonoids inhibits the reaction [AGT protein results in increased expression of BAX protein] (PMID 23994555)
- Flavonoids inhibits the reaction [AGT protein results in increased expression of CYBA mRNA] (PMID 23994555)
- Flavonoids inhibits the reaction [BCL2 mutant form promotes the reaction [AGT protein results in increased abundance of Reactive Oxygen Species]] (PMID 23994555)
- Flavonoids inhibits the reaction [BCL2 mutant form promotes the reaction [AGT protein results in increased expression of AGTRAP protein]] (PMID 23994555)
- Flavonoids inhibits the reaction [BCL2 mutant form promotes the reaction [AGT protein results in increased expression of BAX mRNA]] (PMID 23994555)
- Flavonoids inhibits the reaction [BCL2 mutant form promotes the reaction [AGT protein results in increased expression of CYBA mRNA]] (PMID 23994555)
- Flavonoids inhibits the reaction [BCL2 mutant form promotes the reaction [AGT protein results in increased expression of CYBA protein]] (PMID 23994555)
- Ascorbic Acid promotes the reaction [Flavonoids inhibits the reaction [Copper results in increased oxidation of APOB protein]] (PMID 17475462)
- Flavonoids inhibits the reaction [Copper results in increased oxidation of APOB protein] (PMID 17475462)
- Vitamin E promotes the reaction [Flavonoids inhibits the reaction [Copper results in increased oxidation of APOB protein]] (PMID 17475462)
- Flavonoids inhibits the reaction [Ethanol affects the localization of CLDN4 protein] (PMID 28412402)
- Flavonoids inhibits the reaction [Ethanol results in decreased expression of and affects the localization of CLDN4 protein] (PMID 28412402)
- Acetylcysteine inhibits the reaction [Flavonoids results in increased expression of PPARGC1A protein] (PMID 23063593)
- SULT1A1 gene polymorphism affects the sulfation of Flavonoids (PMID 16517757)
- SULT1A1 protein results in increased sulfation of Flavonoids (PMID 16517757)
- Flavonoids inhibits the reaction [Ethanol affects the localization of TJP1 protein] (PMID 28412402)

Effects on cell and tissue processes:
- Flavonoids results in increased apoptotic process, in Hep G2 Cells (PMID 24036141)
- Flavonoids results in increased apoptotic process, in Liver, Cell Line, Tumor (PMID 24036141)
- Flavonoids results in increased apoptotic process, in Prostate, Cell Line, Tumor (PMID 28811126)
- Flavonoids results in decreased cell population proliferation, in Prostate, Cell Line, Tumor (PMID 37167442)
- Flavonoids results in decreased cell population proliferation, in PC-3 Cells (PMID 37167442)
- Flavonoids results in decreased cellular metabolic process, in PC-3 Cells (PMID 37167442)
- Flavonoids results in decreased cellular metabolic process, in Prostate, Cell Line, Tumor (PMID 37167442)
- Flavonoids results in decreased I-kappaB kinase/NF-kappaB signaling, in Liver, Cell Line, Tumor (PMID 24036141)
- [Flavonoids results in decreased I-kappaB kinase/NF-kappaB signaling] which results in decreased expression of BCL2L1 mRNA, in Liver, Cell Line, Tumor (PMID 24036141)
- [Flavonoids results in decreased I-kappaB kinase/NF-kappaB signaling] which results in decreased expression of BCL2L1 mRNA, in Hep G2 Cells (PMID 24036141)
- [Flavonoids results in decreased I-kappaB kinase/NF-kappaB signaling] which results in decreased expression of BCL2L1 protein, in Liver, Cell Line, Tumor (PMID 24036141)
- [Flavonoids results in decreased I-kappaB kinase/NF-kappaB signaling] which results in decreased expression of BCL2L1 protein, in Hep G2 Cells (PMID 24036141)
- [Flavonoids results in decreased I-kappaB kinase/NF-kappaB signaling] which results in decreased expression of BCL2 mRNA, in Liver, Cell Line, Tumor (PMID 24036141)
- [Flavonoids results in decreased I-kappaB kinase/NF-kappaB signaling] which results in decreased expression of BCL2 mRNA, in Hep G2 Cells (PMID 24036141)
- [Flavonoids results in decreased I-kappaB kinase/NF-kappaB signaling] which results in decreased expression of BCL2 protein, in Liver, Cell Line, Tumor (PMID 24036141)
- [Flavonoids results in decreased I-kappaB kinase/NF-kappaB signaling] which results in decreased expression of BCL2 protein, in Hep G2 Cells (PMID 24036141)
- [Flavonoids results in decreased I-kappaB kinase/NF-kappaB signaling] which results in decreased expression of MMP9 mRNA, in Liver, Cell Line, Tumor (PMID 24036141)
- [Flavonoids results in decreased I-kappaB kinase/NF-kappaB signaling] which results in decreased expression of MMP9 mRNA, in Hep G2 Cells (PMID 24036141)
- [Flavonoids results in decreased I-kappaB kinase/NF-kappaB signaling] which results in decreased expression of MMP9 protein, in Liver, Cell Line, Tumor (PMID 24036141)
- [Flavonoids results in decreased I-kappaB kinase/NF-kappaB signaling] which results in decreased expression of MMP9 protein, in Hep G2 Cells (PMID 24036141)
- Flavonoids results in increased lipid catabolic process, in Prostate, Cell Line, Tumor (PMID 28811126)
- Flavonoids results in increased reactive oxygen species biosynthetic process, in Prostate, Cell Line, Tumor (PMID 28811126)
- Flavonoids affects regulation of mitochondrial membrane potential, in Prostate, Cell Line, Tumor (PMID 28811126)
- Flavonoids results in decreased wound healing, spreading of cells, in Prostate, Cell Line, Tumor (PMID 28811126)
